RNF225
Type: protein
Organism: Homo sapiens
Identifier: M0QZC1
Protein name: RING finger protein 225

Curated causal relations that act on it:
- Ub:E2 (complex: E2 conjugating enzyme, Ubiquitin) up-regulates the activity of RNF225 by ubiquitination.
  Evidence (PMID 34199813; Homo sapiens): The ubiquitination process is mediated sequentially by three classes of enzymes consisting of a Ub-activating enzyme E1, a Ub-conjugating enzyme E2, and a Ub ligase E3. Ub is first activated by E1 in an adenosine 5′-triphosphate (ATP)-dependent manner t